ekc1
Schizosaccharomyces pombe, Gene Ontology annotations (PomBase)

Regulator gene: SPCC663.01c, protein phosphatase regulatory subunit Ekc1

Activated targets (1):
- ppe1 (SPCC1739.12), serine/threonine protein phosphatase PP6 catalytic subunit Ppe1: target of protein phosphatase activator activity, mutant phenotype, PMID 12773390
